Pathway figure: The sphingolipid metabolic pathway and biochemical tools for its investigation
Paper: The bioactive sphingolipid playbook. A primer for the uninitiated as well as sphingolipidologists. Yusuf A. Hannun, et al. J Lipid Res. 2025 Jun;66(6). PMC12255454, F6
Automatic matches of the figure's words to Homo sapiens gene names (unchecked): SPTLC1, SPTLC2, ORMDL2, ORMDL3, ORMDL1, KDSR, CERS3, CERS5, CERS2, CERS4, CERS1, FADS3, ACER2, ACER3, ACER1, DGAT1, DGAT2

Caption: Schematic of the sphingolipid metabolic pathway and biochemical tools for its investigation. Synthesis of canonical sphingolipids (indicated in black) starts with the condensation of L-serine and palmitoyl-CoA by SPT. L-alanine (L-Ala) or glycine (Gly) can also be utilized instead of serine to produce deoxysphingolipids (deoxysphingolipids are reported in light pink). In red are inhibitors available to researchers. Whereas many additional inhibitors have also been reported in the literature, in this Figure we are indicating the more specific ones. In green are the various precursors that can be utilized to study flux through the pathway or through a specific metabolic node. ∗: indicates that the molecule is labeled (lipid precursors can be traced isotopically, radioactively or complexed to a fluorescent moiety; toxins may be fused to small fluorescent reporter proteins such as green or red fluorescent proteins). #Sph: these are bi- or tri-functionalized sphingolipid analogs. ˆFADS3: This enzyme introduces a Δ14,15 cis double bond onto deoxy(methyl)DHCer or deoxy(methyl)dhsphingosine to form deoxy(methyl)ceramide or deoxy(methyl)sphingosine, respectively. For canonical sphingolipids, DES introduces a Δ4,5 cis double bond onto dhCeramide to form ceramide. Abs: antibodies
